# The Choline Transporter-like (CTL) Family (TC 2.A.92)

Transporter Classification Database family. Class 2: Electrochemical Potential-driven Transporters; subclass 2.A: Porters (uniporters, symporters, antiporters).

The CTL family (solute carrier family 44; XYPPX repeat family) includes several characterized choline transporters including CTL-1 and CTL-2. Many sequence divergent family members including several paralogues in a single organism. Some of them include a hydrophobic C-terminal Duf580 domains (residues 260-625 in CTL-1). These proteins may have 9-13 TMSs. A hydrophilic domain between putative TMSs 1 and 2 is present in CTL-1 and CTL-2. The human CTL-1 is called the CDW92 antigen. This protein, also called SLC44A1, is present in both the plasma and mitochondrial membranes where it is able to transport choline at high affinity and in a Na+-independent manner.The properties and involvement in human diseases has been reviewed (Traiffort et al. 2013). One member of the family, TC# 2.A.92.1.7; SLC44A4, is a highly glycolsylated thiamine pyrophosphate uptake porter (Nabokina et al. 2016). Members of this family have been proposed to have the SLC44 fold (Ferrada and Superti-Furga 2022). The topologies of skeletal muscle-specific choline transporter-like protein 1 (mCTL1) has been identified, and mCTL1 mRNA and protein expression have been characterized (Yuan et al., 2004). mCTL1 is a 653-amino-accid protein with 8-11 putative transmembrane domains, three N-glycosylations sites and seven protein kinase C phosphorylation sites. The mCTL1 gene is localized to chromosome 4B2, at 182 kb in length, and encoded by 17 exons. Although the mCTL1 mRNA was expressed in several mouse tissues such as muscle, brain, heart and testis, the protein analyses of multiple tissues and membrane vesicles revealed that mCTL1 is exclusively expressed in skeletal muscle. Expression of His-tagged mCTL1 in Cos-7 cells produced an increase in saturable choline uptake that was sensitive to a Na+-ion gradient, ethanolamine and the Ca2+-channel blocker verapamil. Members of this family are difficult to predict topologically and they show weak sequence similarity with proteins of different topologies including subunits of NADH dehydrogenase. Repeat units of various lengths can be found in some of these homologues.